GTP 3',8-cyclase  (GTP 3',8-cyclase, CNX2, UniProt Q39055)

Organism: Arabidopsis thaliana
Cofactors: [4Fe-4S] cluster
EC: 4.1.99.22

Function:
GTP 3',8-cyclase, located in the mitochondrial matrix, catalyzes the first reaction in molybdenum cofactor biosynthesis whereby GTP is converted to (8S)-3',8-cyclo-7,8-dihydroguanosine 5'-triphosphate (3′,8-cH2GTP). It requires a [4Fe-4S] cluster as a cofactor.

Reactions catalysed:
Guanosine triphosphate + S-Adenosylmethionine + reduced electron acceptor => 3',8-cH2GTP + L-Methionine + 5'-Deoxyadenosine + oxidized electron acceptor + Hydrogen Ion